Relations between molecules in a Homo sapiens pathway from NCI Pathway Interaction Database.
The pairs below are inferred automatically from reactions and complexes. Any citations are for those, not for the pair itself.

- Ceramide affects MAP3K1 [PMID 7600581, 7600582, 7992057, 8910292, 9305638, 9487126 and 9 more].
- Ca ++ affects CDH1; CTNNA1 [PMID 11809840, 14610057]; CTNNB1 [PMID 11809840, 14610057, 24658506]; HRAS [PMID 1379346, 1549362, 2116237, 2121370, 2833817, 7637786 and 60 more]; MAPK1, MAPK3 [PMID 1330321, 7898932, 7992057, 8223433, 8226933, 8248196 and 72 more].
- GTP affects ARHGEF6 [PMID 15649357, 19826000]; BCAR1 [PMID 10753828, 11369622, 11432831, 12590707, 15728464, 17038317]; BRAF [PMID 1386920, 7758431, 8073291, 8601312, 9560161, 10976102 and 27 more]; CDC42BPA [PMID 15882626]; CDH1, CTNNB1 [PMID 9694656, 10402472, 10473551, 10629228, 11136230, 11532961 and 11 more]; CTNNA1 [PMID 9694656, 10473551, 10629228, 11136230, 11532961, 12427869 and 7 more]; DIAPH3 [PMID 12676083]; EXOC7 [PMID 14662749, 18216334]; IQGAP1 [PMID 9694656, 10473551, 18216334]; IQGAP3 [PMID 17244649]; LIMK2 [PMID 10613909]; MAP3K11 [PMID 8910292, 16253996]; MAP3K1 [PMID 7600581, 7600582, 7992057, 8910292, 9305638, 9487126 and 9 more]; MAPK14 [PMID 7592586, 7693711, 7839144, 7914033, 7997261, 8622669 and 35 more]; MAPK1, MAPK3 [PMID 1330321, 7898932, 7992057, 8223433, 8226933, 8248196 and 68 more]; MAPK8 [PMID 7600581, 7600582, 7652575, 8805275, 8878481, 8910292 and 43 more]; MTOR [PMID 10843732, 11352916, 12820960, 12869586, 14653992, 17277771 and 8 more]; PAK1 [PMID 8107774, 9764820, 10559936, 10791986, 10793146, 11094076 and 16 more]; PAK2 [PMID 7744004, 9535855, 18319301, 19435802, 19628037]; PAK4 [PMID 9822598, 18319301, 19435802]; PARD6A, PRKCZ [PMID 11525734, 12610628, 14734537, 16157700, 17081755]; PIK3CA [PMID 1375946, 1381348, 1655887, 1718989, 7499247, 7509794 and 56 more]; PIK3R1 [PMID 1375946, 1381348, 1655887, 1718989, 7499247, 7509794 and 62 more]; PLD1 [PMID 7812007, 7929302, 8692878, 10037681, 10589680, 10747870 and 7 more]; RAF1 [PMID 1386920, 1639773, 1708096, 1990291, 1996324, 7758431 and 48 more]; RPS6KB1 [PMID 8653792, 9748296, 12538620, 14550766, 14653992, 15070696]; SEPTIN2 [PMID 18216334]; TIAM1 [PMID 15723051]; VAV2 [PMID 15485841, 18422604]; WASL [PMID 8625410, 8643625, 10219243, 10995437, 15788770, 20332103].
- Each of 17beta-hydroxy-5alpha-androstan-3-one, testosterone affects HRAS [PMID 1379346, 7637786, 7684828, 7828890, 9228027, 9582122 and 23 more].
- GDP affects RASGRF1 [PMID 10840034, 11285260].
- sphingosine 1-phosphate affects MAPK14 [PMID 7592586, 7693711, 7839144, 7914033, 7997261, 8622669 and 17 more]; MAPK1, MAPK3 [PMID 1330321, 7898932, 7992057, 8223433, 8226933, 8248196 and 71 more]; MAPK8 [PMID 7600581, 7600582, 7652575, 8805275, 8910292, 9108083 and 18 more]; RAC1 [PMID 7627555, 9808620, 9854026, 9860979, 10640397, 10727406 and 50 more].
- Each of ARHGEF6, BCAR1 changes the state of RAC1 [PMID 7479768, 7627555, 7721814, 7753201, 7980444, 8276860 and 203 more].
- ARHGEF7 changes the state of RAC1 [PMID 7479768, 7627555, 7721814, 7753201, 7980444, 8276860 and 201 more].
- BRAF changes the state of MAP2K3 [PMID 7592586, 11175814, 11238375, 11304531, 11309380, 12213961 and 4 more]; MAPK1, MAPK3 [PMID 1330321, 3287375, 7898932, 7992057, 8223433, 8226933 and 107 more].
- CBL changes the state of HRAS [PMID 1379346, 1708307, 7637786, 7684828, 7828890, 8125934 and 44 more].
- CDC42 changes the state of ARHGEF6 [PMID 15649357, 19826000]; CDH1, CTNNB1 [PMID 9694656, 10402472, 10473551, 15263019, 19079338, 19737400]; CTNNA1 [PMID 9694656, 10473551, 19079338, 19737400]; DIAPH3 [PMID 12676083]; EXOC7, SEPTIN2 [PMID 18216334]; IQGAP1 [PMID 9694656, 10473551, 18216334, 19079338, 19737400]; IQGAP3 [PMID 17244649]; LIMK2 [PMID 10613909]; MTOR [PMID 10843732, 14653992, 19097998, 19474313]; PAK1 [PMID 8107774, 10559936, 10793146, 10975528, 11278486, 11804587 and 11 more]; PAK2 [PMID 10075701, 10975528, 11278486, 11804587, 12215529, 16204230 and 5 more]; PAK4 [PMID 9822598, 18319301, 19435802]; PARD6A, PRKCZ [PMID 11525734, 12610628, 16157700, 17081755]; PIK3CA, PIK3R1 [PMID 1375946, 1381348, 1718989, 7499247, 7513258, 7629060 and 35 more]; PLD1 [PMID 7812007, 8692878, 10747870]; RASGRF1 [PMID 10840034, 11285260]; RPS6KB1 [PMID 8653792, 9748296, 12538620, 14550766, 14653992, 15070696]; TIAM1 [PMID 15723051]; VAV2 [PMID 15485841]; WASL [PMID 8625410, 8643625, 10219243, 10995437, 15788770].
- CDC42BPA changes the state of MYL2 [PMID 15882626, 17459003].
- F2RL2 changes the state of PAK2, PAK4 [PMID 18319301, 19435802]; TIAM1 [PMID 15723051].
- GSK3B changes the state of APC [PMID 9312064, 9482734, 10023673, 10421629, 10488109, 10581160 and 15 more].
- HRAS changes the state of BRAF [PMID 1386920, 7758431, 8073291, 8601312, 9560161, 11278445 and 39 more]; MTOR [PMID 1652056, 7982920, 8052307, 9029085, 9307042, 9593664 and 27 more]; RAC1 [PMID 1652056, 7627555, 7982920, 8052307, 9029085, 9307042 and 67 more]; RAF1 [PMID 1386920, 1639773, 1708096, 1990291, 1996324, 7758431 and 49 more].
- IQGAP1 changes the state of MAPK1, MAPK3 [PMID 1330321, 3287375, 7898932, 7992057, 8223433, 8226933 and 98 more].
- LIMK1 changes the state of CFL1 [PMID 8824278, 10436159, 10559936, 10613909, 10644754, 11018042 and 111 more].
- MAP2K3 changes the state of MAPK14 [PMID 7535770, 7592586, 7693711, 7839144, 7914033, 7997261 and 397 more].
- MAP2K4 changes the state of MAPK14 [PMID 7592586, 7693711, 7839144, 7914033, 7997261, 8622669 and 374 more]; MAPK8 [PMID 7600581, 7600582, 7652575, 7839144, 7992057, 8137421 and 302 more].
- MAP2K6 changes the state of MAPK14 [PMID 7535770, 7592586, 7693711, 7839144, 7914033, 7997261 and 403 more].
- MAP3K1 changes the state of MAP2K4 [PMID 7600582, 7855889, 7992057, 7997270, 8631303, 8910292 and 21 more]; MAP2K7 [PMID 8974401, 9215629, 9312068, 9362518, 9384583, 9564042 and 10 more].
- MAPK8 changes the state of JUN [PMID 1496019, 1922387, 7600582, 7652575, 7737130, 7744008 and 198 more].
- MTOR changes the state of RPS6KB1 [PMID 1496022, 1614535, 7489717, 7528328, 7545671, 7760801 and 326 more].
- PAK1 changes the state of RAC1 [PMID 15225553].
- PAK2 changes the state of BRAF [PMID 15342917, 18319301, 19435802]; RAF1 [PMID 9234708, 9823899, 9933647, 10712905, 10801448, 10998357 and 76 more].
- PAK4 changes the state of BRAF, RAF1 [PMID 15342917, 18319301, 19435802].
- PARD6A changes the state of DLG1 [PMID 16157700]; PAK2, PAK4 [PMID 18319301, 19435802]; TIAM1 [PMID 15723051].
- PIK3CA changes the state of MTOR [PMID 1652056, 7982920, 8052307, 8744948, 9029085, 9307042 and 29 more]; RAC1 [PMID 1374684, 1381348, 1652056, 2466336, 2833705, 7543144 and 277 more].
- PIK3R1 changes the state of MTOR [PMID 1652056, 7982920, 8052307, 8744948, 9029085, 9307042 and 29 more]; RAC1 [PMID 1372019, 1374684, 1381348, 1652056, 2466336, 2833705 and 351 more].
- PLD1 changes the state of SOS1 [PMID 1637333, 2123453, 7876145, 9797479, 9837959, 12429840 and 2 more].
- PLD2 changes the state of MAPK1, MAPK3 [PMID 1330321, 7898932, 7992057, 8223433, 8226933, 8248196 and 69 more]; SOS1 [PMID 1637333, 2123453, 7876145, 9797479, 9837959, 12429840 and 2 more].
- PRKCE changes the state of PAK2, PAK4 [PMID 18319301, 19435802].
- PRKCZ changes the state of DLG1 [PMID 16157700]; TIAM1 [PMID 15723051].
- RAC1 changes the state of CDH1, CTNNB1 [PMID 9694656, 10402472, 10473551, 15263019, 17502486, 19079338 and 1 more]; CTNNA1 [PMID 9694656, 10473551, 17502486, 19079338, 19737400]; IQGAP1 [PMID 9694656, 10473551, 19079338, 19737400]; IQGAP3 [PMID 17244649]; MAP3K1 [PMID 7600581, 7600582, 7992057, 8910292, 9305638, 9487126 and 10 more]; MAPK8 [PMID 7600581, 7600582, 7652575, 8805275, 8878481, 8910292 and 50 more]; PAK1 [PMID 8107774, 9764820, 10075701, 10559936, 10791986, 10793146 and 23 more].
- RAF1 changes the state of MAPK1, MAPK3 [PMID 1330321, 3287375, 7898932, 7992057, 8223433, 8226933 and 103 more].
- RASGRF1 changes the state of HRAS [PMID 1371879, 1377053, 1379346, 1569084, 1604323, 1721591 and 135 more]; RAC1 [PMID 7627555, 7753201, 7980444, 8276860, 8297393, 8352776 and 99 more].
- SOS1 changes the state of HRAS [PMID 1371879, 1377053, 1379346, 1460037, 1532814, 1549362 and 261 more]; MTOR [PMID 1614535, 1652056, 7982920, 8052307, 9029085, 9307042 and 30 more]; RAC1 [PMID 1374684, 1381348, 1652056, 2466336, 2833705, 7479768 and 369 more].
- SRC changes the state of HRAS [PMID 1379346, 1549362, 1604323, 1652056, 1708307, 2116237 and 169 more]; MTOR [PMID 1652056, 7982920, 8052307, 9029085, 9307042, 9593664 and 27 more]; PAK2 [PMID 12676796, 15800193, 16964243, 17494752, 18212344, 18319301 and 58 more]; PAK4 [PMID 18319301, 19435802]; RAC1 [PMID 1374684, 1381348, 1652056, 2466336, 2833705, 7479768 and 323 more].
- TIAM1 changes the state of RAC1 [PMID 7479768, 7627555, 7721814, 7753201, 7980444, 8276860 and 220 more].
- VAV2 changes the state of RAC1 [PMID 7479768, 7627555, 7721814, 7753201, 7980444, 8276860 and 234 more].
- WASL changes the state of ACTR2, ACTR3, ARPC1B, ARPC2, ARPC3, ARPC4, ARPC5 [PMID 10219243, 10995437, 11907268, 12181570, 14699061, 15048123 and 9 more].
- YES1 changes the state of HRAS [PMID 1379346, 1708307, 7637786, 7684828, 7828890, 8125934 and 44 more]; PAK2, PAK4 [PMID 18319301, 19435802]; RAC1 [PMID 1374684, 1381348, 2466336, 2833705, 7543144, 7624799 and 180 more].
- Each of BCAR1, SRC controls phosphorylation of MAPK8 [PMID 7600581, 7600582, 7652575, 8805275, 8910292, 9108083 and 18 more].
- BRAF controls phosphorylation of MAP2K3, MAP2K6 [PMID 7592586, 11175814, 11238375, 11304531, 11309380, 12213961 and 4 more]; MAPK1, MAPK3 [PMID 1330321, 7898932, 7992057, 8223433, 8226933, 8248196 and 68 more].
- CDC42 controls phosphorylation of BCAR1 [PMID 17038317]; CDC42BPA [PMID 15882626]; MAP3K11 [PMID 8910292, 16253996]; MAP3K1 [PMID 7600581, 7600582, 7992057, 8910292, 9305638, 9487126 and 9 more]; MAPK8 [PMID 7600581, 7600582, 7652575, 8805275, 8878481, 8910292 and 43 more]; PAK1 [PMID 8107774, 10559936, 10793146, 11804587, 12213441, 12453877 and 6 more].
- Each of CDH1, IQGAP1, PLD2, SOS1 controls phosphorylation of MAPK1, MAPK3 [PMID 1330321, 7898932, 7992057, 8223433, 8226933, 8248196 and 68 more].
- Each of LIMK1, LIMK2 controls phosphorylation of CFL1 [PMID 8824278, 10436159, 10559936, 10613909, 10644754, 11018042 and 110 more].
- MAP2K3 controls phosphorylation of MAPK14 [PMID 7535770, 7592586, 7693711, 7839144, 7914033, 7997261 and 397 more].
- MAP2K4 controls phosphorylation of MAPK14 [PMID 7592586, 7693711, 7839144, 7914033, 7997261, 8622669 and 374 more]; MAPK8 [PMID 7600581, 7600582, 7652575, 7839144, 7992057, 8137421 and 301 more].
- MAP2K6 controls phosphorylation of MAPK14 [PMID 7535770, 7592586, 7693711, 7839144, 7914033, 7997261 and 403 more]; MAPK8 [PMID 7600581, 7600582, 7652575, 8805275, 8910292, 9108083 and 23 more].
- MAP2K7 controls phosphorylation of MAPK9 [PMID 8878481, 9162092, 9362518, 10318845, 10748139, 11062067 and 94 more].
- MAP3K1 controls phosphorylation of MAP2K4 [PMID 7600582, 7855889, 7992057, 7997270, 8631303, 8910292 and 21 more]; MAPK14 [PMID 7592586, 7693711, 7839144, 7914033, 7997261, 8622669 and 34 more]; MAPK8 [PMID 7600581, 7600582, 7652575, 8805275, 8910292, 9108083 and 22 more].
- Each of MAP3K11, PAK2 controls phosphorylation of MAP3K1 [PMID 7600581, 7600582, 7992057, 8910292, 9305638, 9487126 and 9 more].
- MAPK8 controls phosphorylation of ATF2 [PMID 7535770, 7737129, 7737130, 7824938, 9169478, 9317150 and 81 more]; JUN [PMID 1496019, 1922387, 7600582, 7652575, 7737130, 7744008 and 188 more].
- MAPK9 controls phosphorylation of ATF2 [PMID 7535770, 7737129, 7737130, 7824938, 7839144, 9317150 and 82 more].
- PAK1 controls phosphorylation of ARHGDIA [PMID 15225553, 18768928, 20028975, 23312004, 23749302, 23911959 and 9 more]; LIMK1 [PMID 10559936, 10652353, 11276226, 11784854, 15660133, 16219803 and 18 more]; MAP2K3, MAP2K6 [PMID 7592586, 11175814, 11238375, 11304531, 11309380, 12213961 and 4 more].
- PARD6A controls phosphorylation of GSK3B [PMID 11525734, 12610628, 16157700].
- PRKCZ controls phosphorylation of GSK3B [PMID 7980435, 8985174, 9722592, 10716737, 11035810, 11254732 and 344 more].
- RAC1 controls phosphorylation of MAP3K11 [PMID 8910292, 16253996]; MAP3K1 [PMID 7600581, 7600582, 7992057, 8910292, 9305638, 9487126 and 9 more]; MAPK8 [PMID 7600581, 7600582, 7652575, 8805275, 8878481, 8910292 and 50 more]; PAK1 [PMID 8107774, 9764820, 10559936, 10791986, 10793146, 11689432 and 12 more].
- RAF1 controls phosphorylation of MAPK1, MAPK3 [PMID 1330321, 7898932, 7992057, 8223433, 8226933, 8248196 and 70 more].
- TNK2 controls phosphorylation of BCAR1 [PMID 17038317].
- CDC42 controls transport of CDH1, CTNNA1, CTNNB1 [PMID 9694656, 10473551]; MAP3K11 [PMID 8910292, 16253996].
- PAK1 controls transport of RAC1 [PMID 15225553].
- RAC1 controls transport of CDH1, CTNNA1, CTNNB1 [PMID 9694656, 10473551, 17502486]; MAP3K11 [PMID 8910292, 16253996].
- MTOR controls expression of HES5, PAX6 [PMID 19097998].
- Lecithin is consumed under control of PLD1 [PMID 1637333, 2123453, 7876145, 9797479, 9837959, 12388770 and 7 more]; PLD2 [PMID 1384468, 1637333, 2123453, 7876145, 9797479, 9837959 and 8 more].
- Phosphatidylcholine is consumed under control of PLD1, PLD2 [PMID 1637333, 2123453, 7876145, 9797479, 9837959, 12388770 and 7 more].
- Lecithin is used to produce 1,2-dihexadecanoyl-sn-glycerol-3-phosphate, choline [PMID 1384468, 1637333, 2123453, 7876145, 9797479, 9837959 and 8 more].
- Phosphatidylcholine is used to produce 1,2-dihexadecanoyl-sn-glycerol-3-phosphate, choline [PMID 1637333, 2123453, 7876145, 9797479, 9837959, 12388770 and 7 more].
- PLD1 controls production of choline [PMID 1637333, 2123453, 7876145, 8530346, 9140189, 9582313 and 17 more]; 1,2-dihexadecanoyl-sn-glycerol-3-phosphate [PMID 1637333, 2123453, 7876145, 9797479, 9837959, 12388770 and 7 more].
- PLD2 controls production of choline [PMID 1384468, 1637333, 2123453, 7876145, 8530346, 9140189 and 17 more]; 1,2-dihexadecanoyl-sn-glycerol-3-phosphate [PMID 1384468, 1637333, 2123453, 7876145, 9797479, 9837959 and 8 more].
- Found in complexes with one another: BAIAP2, CDC42, ENAH.
- Found in complexes with one another: CDC42, F2RL2, PARD6A, PRKCE.
- Found in complexes with one another: CDC42, F2RL2, PARD6A, PRKCZ [PMID 14681455, 18005931].
- Found in complexes with one another: ARHGEF7, CBL, CDC42.
- Found in complexes with one another: BAIAP2, CDC42, EPS8.
- Found in complexes with one another: BAIAP2, CDC42, WASL.
- Found in complexes with one another: CDC42, IQGAP1 [PMID 15572129].
- Found in complexes with one another: CDC42, TNK2 [PMID 17038317].
- Found in complexes with one another: ACTR2, ACTR3, ARPC1B, ARPC2, ARPC3, ARPC4, ARPC5 [PMID 9359840, 14681455, 26655834, 32661131].
- Found in complexes with one another: CDH1, CTNNB1, IQGAP1 [PMID 11113628, 14718571, 16038619, 16184169, 26701804].
- Found in complexes with one another: EXOC7, IQGAP1, SEPTIN2.
- Found in complexes with one another: CDH1, CTNNA1, CTNNB1 [PMID 14993280].
- Found in complexes with one another: APC, DLG1.
- Found in complexes with one another: ARHGDIA, RAC1.
- Found in complexes with one another: PIK3CA, PIK3R1 [PMID 10372961, 10508235, 11114738, 13678960, 14681455, 15689573 and 7 more].

Genes (72): ACTR2, ACTR3, APC, ARHGDIA, ARHGEF6, ARHGEF7, ARPC1B, ARPC2, ARPC3, ARPC4, ARPC5, ATF2, BAIAP2, BCAR1, BRAF, CBL, CDC42, CDC42BPA, CDH1, CFL1, CTNNA1, CTNNB1, DIAPH3, DLG1, ENAH, EPS8, EXOC7, F2RL2, GSK3B, HES5, HRAS, IQGAP1, IQGAP3, JUN, LIMK1, LIMK2, MAP2K3, MAP2K4, MAP2K6, MAP2K7, MAP3K1, MAP3K11, MAPK1, MAPK14, MAPK3, MAPK8, MAPK9, MTOR, MYL2, PAK1, PAK2, PAK4, PARD6A, PAX6, PIK3CA, PIK3R1, PLD1, PLD2, PRKCE, PRKCZ, RAC1, RAF1, RASGRF1, RPS6KB1, SEPTIN2, SOS1, SRC, TIAM1, TNK2, VAV2, WASL, YES1
Small molecules (11): 1,2-dihexadecanoyl-sn-glycerol-3-phosphate; 17beta-hydroxy-5alpha-androstan-3-one; Ca ++; Ceramide; GDP; GTP; Lecithin; Phosphatidylcholine; choline; sphingosine 1-phosphate; testosterone

Pathway: CDC42 signaling events